energy-coupling factor transport system substrate-specific component
KEGG ortholog K16926
Symbol: htsT

[Functional classification]
  KEGG Orthology (KO) > Brite Hierarchies > Protein families: signaling and cellular processes > Transporters
  Transporters > ABC transporters, prokaryotic type > Metallic cation, iron-siderophore and vitamin B12 transporters > Energy-coupling factor transporter

[Cross-references]
  TC: 3.A.1.31

[References]
  Rodionov DA et al. A novel class of modular transporters for vitamins in prokaryotes. J Bacteriol 191:42-51 (2009) PMID:18931129
